Organism: Mus musculus
Source: TRRUST v2
Content: regulatory links found by sentence-based text mining and checked by hand

Activated targets (3):
- Cdkn1a (cyclin dependent kinase inhibitor 1A): PMID 18421303
- Pou4f2 (POU domain, class 4, transcription factor 2): PMID 11172005
- Runx3 (runt related transcription factor 3): PMID 20096094

Repressed targets (3):
- Bax (BCL2-associated X protein): PMID 17145718, 18421303
- Bcl2 (B cell leukemia/lymphoma 2): PMID 12431761
- Bcl2l1 (BCL2-like 1): PMID 12431761

Targets, direction not stated (2):
- Pmaip1 (phorbol-12-myristate-13-acetate-induced protein 1): PMID 15598651
- Syt1 (synaptotagmin I): PMID 17668438

Transcription factor: Pou4f1 (POU domain, class 4, transcription factor 1)
